mir-24
Signalling relations curated in SPIKE. Organism: Homo sapiens.

Family with members: MIR24-2, MIR24-1
Downstream: mir-24 inhibits (-) ACVR1B [Wang 2007, PMID 17906079]